SCY1 (SGD:S000003051)
GO-CAM causal activity model. Organism: Saccharomyces cerevisiae S288C.

Annotated activities:
- SCY1 has no recorded biological process [GO_REF:0000015]
- SCY1 has no recorded molecular function [GO_REF:0000015]
Other statements:
- SCY1 (located in cytosol) [PMID 26928762]